BCR

Organism: Homo sapiens
Source: NetPath (Pathway Commons 12)

Steps (the source gives no order):

1. Binding
Participants: CBL, SLA2
PMID: 11696592

2. Binding
Participants: LYN, PTPRC
PMID: 7525568

3. Binding
Participants: BTK, PIP5K2A (PIP4K2A)
PMID: 14614854

4. Binding
Participants: CRKL, SOS2
PMID: 8943292

5. Binding
Participants: RAPGEF1, CRKL
PMID: 8621483, 8943292

6. Binding
Participants: CD19, BTK
PMID: 12023340

7. Binding
Participants: SYK, SH3BP2
PMID: 19833725, 15345594

8. Binding
Participants: PLCG1, SH3BP2
PMID: 15345594

9. Binding
Participants: TEC, PTPN18
PMID: 14679216

10. Binding
Participants: SOS1, LAT2
PMID: 12486104

11. Binding
Participants: RRAS2, PIK3CD
PMID: 19561613

12. Binding
Participants: CD79A, SYK
PMID: 1569106, 7538118

13. Binding
Participants: CD79A, BLNK
PMID: 11909947, 11449366

14. Binding
Participants: GRB2, LAT2
PMID: 12486104, 12514734

15. Binding
Participants: BLNK, MAP4K1
PMID: 11514608, 11487585

16. Binding
Participants: SOS1, SHC1:GRB2 [cytoplasm]
Where:
  SHC1:GRB2 = complex of SHC1, GRB2
PMID: 8621483, 8021500

17. Binding
Participants: SHC1, GRB2
PMID: 8621483, 8051109, 9233773

18. Binding
Participants: RAPGEF1, GRB2
PMID: 8621483

19. Binding
Participants: SOS1, GRB2
PMID: 8621483, 8021500

20. Binding
Participants: BTK, PIP5K2C (PIP4K2C)
PMID: 15046600

21. Binding
Participants: BTK, PIP5K2B (PIP4K2B)
PMID: 15046600

22. Binding
Participants: BTK, PIP5K2A (PIP4K2A)
PMID: 15046600

23. Binding
Participants: PIP5K1C, BTK
PMID: 15046600, 14614854

24. Binding
Participants: BCL10, CARD11:MALT1 [cytoplasm]
Where:
  CARD11:MALT1 = complex of CARD11, MALT1
PMID: 15541657, 15122200

25. Binding
Participants: CD79B, PTK2
PMID: 11389892

26. Binding
Participants: CD79B, PTPN6
PMID: 7539038

27. Binding
Participants: CD79A, PTPN6
PMID: 7539038

28. Binding
Participants: CD22, IGHM
PMID: 8475064

29. Binding
Participants: PIP5K1B, BTK
PMID: 15046600, 14614854

30. Binding
Participants: BTK, PIP5K1A
PMID: 15046600, 14614854

31. Binding
Participants: SHC1:GRB2 [cytoplasm], INPP5D
PMID: 10748054

32. Binding
Participants: GRB2, INPP5D
PMID: 10748054

33. Binding
Participants: SHC1, CD22
PMID: 18024433, 10748054

34. Binding
Participants: CD22, INPP5D
PMID: 10373493, 10748054

35. Binding
Participants: SHC1:GRB2:INPP5D [cytoplasm], CD22
Where:
  SHC1:GRB2:INPP5D = complex of SHC1, GRB2, INPP5D
PMID: 10748054

36. Binding
Participants: APS (SH2B2), CBL
PMID: 9233773

37. Binding
Participants: APS (SH2B2), GRB2
PMID: 9233773

38. Binding
Participants: SHC1, CBL
PMID: 8621719

39. Binding
Participants: BANK1, ITPR2
PMID: 11782428

40. Binding
Participants: BCL2L11, BCL2
PMID: 16301744, 14517273

41. Binding
Participants: CD79B, SYK
PMID: 12453414, 7538118

42. Binding
Participants: BRDG1 (STAP1), TEC
PMID: 10518561

43. Binding
Participants: MAPK3, GAB1
PMID: 12008033

44. Binding
Participants: MAPK1, GAB1
PMID: 12008033

45. Binding
Participants: LAT2, VAV1:VAV2
Where:
  VAV1:VAV2 = complex of VAV1, VAV2
PMID: 19586920, 19858206

46. Binding
Participants: MAPK3, GAB2
PMID: 12008033

47. Binding
Participants: MAPK1, GAB2
PMID: 12008033

48. Binding
Participants: ZAP70, CD79B
PMID: 12393534

49. Binding
Participants: SYK, CBL
PMID: 10570266, 10551821

50. Binding
Participants: JUNB, FOS
PMID: 18048365

51. Binding
Participants: SHC1, INPP5D
PMID: 10570274

52. Binding
Participants: SOS2, SHC1:GRB2
PMID: 9199344

53. Binding
Participants: CD72, PTPN6
PMID: 11356834

54. Binding
Participants: BLNK, BTK
PMID: 10556826

55. Binding
Participants: PTPN6, BLNK
PMID: 10903736

56. Binding
Participants: PIK3R2:PIK3R1, PIK3AP1
Where:
  PIK3R2:PIK3R1 = complex of PIK3R2, PIK3R1
PMID: 11163197

57. Binding
Participants: PLCG1, CD22
PMID: 8627166

58. Binding
Participants: SYK, CD22
PMID: 8627166

59. Binding
Participants: CD19, CR2
PMID: 14688345, 7690834

60. Binding
Participants: BLNK, PLCG2
PMID: 12093870, 14558886, 10684856, 10438904

61. Binding
Participants: CD19, CD81
PMID: 14688345, 7690834

62. Binding
Participants: PTPN6, CD5
PMID: 10540344

63. Binding
Participants: LCK, CD79A
PMID: 10748115

64. Binding
Participants: GRB2, CD22
PMID: 10748054, 11551923

65. Binding
Participants: HCK, CHST15
PMID: 10749872

66. Binding
Participants: CRKL, NEDD9
PMID: 9020138

67. Binding
Participants: AKT1:ZAP70 [plasma membrane], TCL1A
Where:
  AKT1:ZAP70 = complex of AKT1, ZAP70
PMID: 19770358

68. Binding
Participants: PIK3R2:PIK3R1, INPP5D
PMID: 10066815

69. Binding
Participants: CD72, GRB2
PMID: 9740800

70. Binding
Participants: SHC1, SOS1
PMID: 8621483, 8021500

71. Binding
Participants: CBL, BTK
PMID: 7629518

72. Binding
Participants: CD79A, CD79B
PMID: 7688784, 10933390

73. Transport
Moves between compartments (not named in the source): NFKBIA
PMID: 12118249

74. Transport
Moves between compartments (not named in the source): DBNL
PMID: 18453588

75. Binding
Participants: PTK2, IGHM
PMID: 11389892

76. Binding
Participants: VAV2, SH3BP2
PMID: 19833725, 15345594

77. Binding
Participants: BCAR1, CRK
PMID: 8943292

78. Transport
Moves between compartments (not named in the source): IKBKB
PMID: 12118249

79. Transport
Moves between compartments (not named in the source): CHUK
PMID: 12118249

80. Transport
Moves between compartments (not named in the source): SHC1
PMID: 8021500

81. Transport
Moves between compartments (not named in the source): INPP5D
PMID: 10748054, 10207047

82. Transport
Moves between compartments (not named in the source): GTF2I
PMID: 10373551

83. Transport
Moves between compartments (not named in the source): HCLS1
PMID: 9104825

84. Transport
Moves between compartments (not named in the source): CTNNB1
PMID: 12097378

85. Transport
Moves between compartments (not named in the source): NFATC3
PMID: 12594826

86. Binding
Participants: CDK6, CCND3
PMID: 10477583

87. Transport
Moves between compartments (not named in the source): NFATC2
PMID: 12594826

88. Transport
Moves between compartments (not named in the source): TCL1A
PMID: 19770358

89. Transport
Moves between compartments (not named in the source): GRB2
PMID: 9697839

90. Transport
Moves between compartments (not named in the source): REL
PMID: 10811867, 10811866

91. Transport
Moves between compartments (not named in the source): RELA
PMID: 19155498, 10811867, 19234182

92. Transport
Moves between compartments (not named in the source): HCLS1
PMID: 15166239

93. Transport
Moves between compartments (not named in the source): PLEKHA2
PMID: 12101241

94. Transport
Moves between compartments (not named in the source): PLEKHA1
PMID: 12101241

95. Transport
Moves between compartments (not named in the source): AKT1
PMID: 19770358, 10385529

96. Transport
Moves between compartments (not named in the source): PTPN6
PMID: 8627166

97. Binding
Participants: CD81, CD19:IFITM1:CR2
Where:
  CD19:IFITM1:CR2 = complex of CD19, IFITM1, CR2
PMID: 9597125

98. Transport
Moves between compartments (not named in the source): PRKCD
PMID: 10482361

99. Transport
Moves between compartments (not named in the source): DAPP1
PMID: 15494510, 10770799, 12101241

100. Transport
Moves between compartments (not named in the source): GAB1
PMID: 11278704

101. Transport
Moves between compartments (not named in the source): RASGRP3
PMID: 14676298, 12730099

102. Transport
Moves between compartments (not named in the source): PRKCE
PMID: 12036603

103. Transport
Moves between compartments (not named in the source): BLNK
PMID: 9697839

104. Transport
Moves between compartments (not named in the source): BTK
PMID: 11598012

105. Transport
RAPGEF1:CRK [cytoplasm] -> CRK:RAPGEF1 [plasma membrane]
Where:
  RAPGEF1:CRK = complex of RAPGEF1, CRK
  CRK:RAPGEF1 = complex of CRK, RAPGEF1
PMID: 8943292

106. Transport
Moves between compartments (not named in the source): BAX
PMID: 15214043

107. Binding
Participants: GAB1, MAPK4
PMID: 12008033

108. Binding
Participants: GAB2, MAPK4
PMID: 12008033

109. Transport
Moves between compartments (not named in the source): CCL4
PMID: 19491390

110. Binding
Participants: CRKL, SOS1
PMID: 8943292

111. Binding
Participants: BTK, PIP5K1A
PMID: 14614854

112. Binding
Participants: LCP2, NCK1
PMID: 15668918

113. Transport
Moves between compartments (not named in the source): HDAC7A
PMID: 16449666

114. Transport
Moves between compartments (not named in the source): HDAC5
PMID: 16449666

115. Transport
Moves between compartments (not named in the source): CYCS
PMID: 15214043

116. Transport
Moves between compartments (not named in the source): SYK
PMID: 12118249, 9233602

117. Transport
Moves between compartments (not named in the source): CD79A
PMID: 9233602

118. Transport
Moves between compartments (not named in the source): PRKCB1
PMID: 12118249

119. Binding
Participants: GRB2, CD19
PMID: 10706702, 15187135

120. Transport
Moves between compartments (not named in the source): PLCG2
PMID: 12093870, 12118249, 10438904, 10023776

121. Binding
Participants: SYK, PRKD1
PMID: 8885868

122. Binding
Participants: LYN, CD19
PMID: 11809733, 15148289

123. Transport
Moves between compartments (not named in the source): PIP5K1B
PMID: 15046600, 14614854

124. Transport
Moves between compartments (not named in the source): PIP5K2B (PIP4K2B)
PMID: 15046600, 14614854

125. Transport
Moves between compartments (not named in the source): ZAP70
PMID: 19770358

126. Binding
Participants: VAV1, CD19
PMID: 10358152, 10706702, 15187135

127. Binding
Participants: LCP2, PLCG1
PMID: 9341187

128. Binding
Participants: PLCG2, DAPP1
PMID: 10770799

129. Binding
Participants: GAB1, PIK3R1:PIK3R2 [cytoplasm]
Where:
  PIK3R1:PIK3R2 = complex of PIK3R1, PIK3R2
PMID: 11278704, 9804835

130. Transport
Moves between compartments (not named in the source): DNM2
PMID: 18453588

131. Transport
Moves between compartments (not named in the source): NFKB1
PMID: 10811867

132. Binding
Participants: JUNB, FOSB
PMID: 18048365

133. Binding
Participants: LIME1, PIK3R2:PIK3R1 [cytoplasm]
PMID: 16249387

134. Binding
Participants: PRKCB1, CARD11
PMID: 16356855

135. Binding
Participants: VAV1, CRK
PMID: 8621483, 8943292

136. Binding
Participants: LYN, PLCG2
PMID: 8395016

137. Binding
Participants: CARD11, IKBKG
PMID: 16301747

138. Binding
Participants: CARD11, MAP3K7
PMID: 16301747

139. Binding
Participants: CD22, ATP2B4
PMID: 15133509

140. Binding
Participants: BLNK, PLCG1
PMID: 12093870, 9697839

141. Binding
Participants: LIME1, PLCG2
PMID: 16249387

142. Binding
Participants: SHC1, APS (SH2B2)
PMID: 9233773

143. Binding
Participants: CARD11, BCL10:MAP3K7 [cytoplasm]
Where:
  BCL10:MAP3K7 = complex of BCL10, MAP3K7
PMID: 16186825

144. Binding
Participants: HNRPK (HNRNPK), VAV1
PMID: 15860232

145. Binding
Participants: RASA1, LYN
PMID: 8395016

146. Binding
Participants: LIME1, GRB2
PMID: 16249387

147. Binding
Participants: NEDD9, LYN
PMID: 9020138

148. Binding
Participants: NEDD9, PTK2B
PMID: 9020138

149. Binding
Participants: MAPK1, CMTM3
PMID: 15087455

150. Binding
Participants: VAV1, SH3BP2
PMID: 19833725, 15345594

151. Binding
Participants: BLNK, VAV1
PMID: 9697839

152. Binding
Participants: VAV1, GRB2
PMID: 8621483, 7525306

153. Binding
Participants: NCK1, BLNK
PMID: 9697839

154. Binding
Participants: GAB1, LAT2
PMID: 12486104

155. Binding
Participants: CBL, LAT2
PMID: 12486104

156. Binding
Participants: BTK, CMTM3
PMID: 15087455

157. Binding
Participants: CMTM3, BLNK
PMID: 15087455

158. Binding
Participants: DBNL, DNM2
PMID: 18453588

159. Binding
Participants: PIK3R1:PIK3R2 [cytoplasm], CD19
PMID: 7684160, 7690834, 15187135

160. Binding
Participants: GRB2, PTPN11
PMID: 11278704, 9804835

161. Binding
Participants: SHC1, GAB1
PMID: 11278704, 9804835

162. Binding
Participants: GAB1, PTPN11
PMID: 11278704, 9804835

163. Binding
Participants: CBL, LCK
PMID: 8621719

164. Binding
Participants: CBL, LYN
PMID: 8621719, 8627181

165. Binding
Participants: MAPK3, FCGR2B
PMID: 15081531

166. Binding
Participants: CD79A, LYN
PMID: 8183901, 1506682

167. Binding
Participants: CD79A, FYN
PMID: 8183901, 1506682

168. Binding
Participants: CD79A:CD79B [cytoplasm], BLK
Where:
  CD79A:CD79B = complex of CD79A, CD79B
PMID: 1506682, 7592958

169. Binding
Participants: RAPGEF1, CRK
PMID: 8943292

170. Binding
Participants: CD79B:CD79A [plasma membrane], CD5
Where:
  CD79B:CD79A = complex of CD79B, CD79A
PMID: 7512031

171. Binding
Participants: BCAR1, LYN
PMID: 9020138

172. Binding
Participants: BCAR1, PTK2B
PMID: 9020138

173. Binding
Participants: BLK, CBL
PMID: 8621719

174. Binding
Participants: CBL, FYN
PMID: 8621719

175. Binding
Participants: CBL, PIK3R1:PIK3R2 [cytoplasm]
PMID: 8621719, 7499208

176. Binding
Participants: CBL, GRB2
PMID: 8621719

177. Binding
Participants: MAPK1, FCGR2B
PMID: 15081531

178. Binding
Participants: LCP2, VAV1
PMID: 9341187

179. Binding
Participants: LCP2, CD22
PMID: 15668918

180. Binding
Participants: TEC, DOK1
PMID: 10823839

181. Binding
Participants: PIK3R2:PIK3R1:PTPN11 [plasma membrane], GAB2
Where:
  PIK3R2:PIK3R1:PTPN11 = complex of PIK3R2, PIK3R1, PTPN11
PMID: 10068651, 18950707

182. Binding
Participants: BTLA:CD79B:CD19:CD79A [plasma membrane], IGHM
Where:
  BTLA:CD79B:CD19:CD79A = complex of BTLA, CD79B, CD19, CD79A
PMID: 19155498

183. Binding
Participants: SYK, VAV1
PMID: 12771181, 10092764

184. Binding
Participants: DOK3, INPP5D
PMID: 14993273

185. Binding
Participants: PLCG1, DAPP1
PMID: 10770799

186. Binding
Participants: BCAR1, HCK
PMID: 9020138

187. Binding
Participants: PTK2, LYN
PMID: 11389892

188. Binding
Participants: BCAR1, FYN
PMID: 9020138

189. Binding
Participants: PLCG2, PRKD1
PMID: 8885868

190. Binding
Participants: PLCG1, PRKD1
PMID: 8885868

191. Binding
Participants: CBL, CRKL
PMID: 8621483, 8943292

192. Binding
Participants: CBL, CRK
PMID: 8621483, 8943292

193. Binding
Participants: CD72
PMID: 9590210

194. Binding
Participants: PLCG2, CD19
PMID: 10706702, 15187135

195. Binding
Participants: SOS1, CD19
PMID: 10706702

196. Binding
Participants: BTK, GTF2I
PMID: 10373551, 9012831

197. Binding
Participants: DAPP1, MAP4K1
PMID: 14563325

198. Binding
Participants: PIK3R1, RAP2A
PMID: 12904304

199. Binding
Participants: BCAR1, CRKL
PMID: 8943292, 9020138

200. Transport
Moves between compartments (not named in the source): LYN
PMID: 12118249, 9233602

201. Binding
Participants: SYK, VAV2
PMID: 15345594

202. Binding
Participants: VAV2, CBL
PMID: 15345594

203. Binding
Participants: CD79A, SHC1
PMID: 19668218, 8765045

204. Binding
Participants: GRB2:SOS1 [cytoplasm], BLNK
Where:
  GRB2:SOS1 = complex of GRB2, SOS1
PMID: 9697839

205. Binding
Participants: BLNK, GRB2
PMID: 9697839

206. Transport
Moves between compartments (not named in the source): CCL3
PMID: 19491390

207. Binding
Participants: CDK6, CCND2
PMID: 10477583

208. Binding
Participants: CCND3, CDK4
PMID: 10477583

209. Binding
Participants: CCND2, CDK4
PMID: 10477583

210. Binding
Participants: CCNA2, CDK2
PMID: 10477583

211. Binding
Participants: CCNE1, CDK2
PMID: 10477583

212. Binding
Participants: DOK1, CSK
PMID: 9221755

213. Binding
Participants: RASA1, DOK1
PMID: 10640270

214. Binding
Participants: CD22, PTPN6
PMID: 7618087, 9480991

215. Phosphorylation
PLCG2 -> PLCG2 {O4'-phospho-L-tyrosine at 759, O4'-phospho-L-tyrosine at 1127} [cytoplasm]

216. Phosphorylation
LYN -> LYN {O4'-phospho-L-tyrosine at 397} [cytoplasm]

217. Phosphorylation
JUN -> JUN {phosphorylated} [cytoplasm]
Catalyst: MAPK8
PMID: 9763608

218. Phosphorylation
SH3BP2 -> SH3BP2 {phosphorylated} [cytoplasm]

219. Phosphorylation
MAPK9 -> MAPK9 {phosphorylated} [cytoplasm]

220. Phosphorylation
GSK3B -> GSK3B {phosphorylated} [cytoplasm]
Catalyst: AKT1
PMID: 10385529

221. Phosphorylation
MAPK3 -> MAPK3 {phosphorylated} [cytoplasm]

222. Phosphorylation
CD72 -> CD72 {phosphorylated} [cytoplasm]
Catalyst: SYK
PMID: 9590210

223. Phosphorylation
IKBKB -> IKBKB {phosphorylated}

224. Phosphorylation
LYN -> LYN {phosphorylated} [cytoplasm]
Catalyst: LYN
PMID: 7935444, 15148289

225. Phosphorylation
VASP -> VASP {phosphorylated} [cytoplasm]

226. Phosphorylation
GAB2 -> GAB2 {phosphorylated} [cytoplasm]

227. Phosphorylation
MAPK3 -> MAPK3 {phosphorylated}
Catalyst: SYK
PMID: 9218456

228. Phosphorylation
SYK -> SYK {phosphorylated}
Catalyst: LCK
PMID: 7513017

229. Phosphorylation
TEC -> TEC {phosphorylated}
Catalyst: LYN
PMID: 8621063, 9446655

230. Phosphorylation
HDAC5 -> HDAC5 {phosphorylated}

231. Phosphorylation
BCAR1 -> BCAR1 {phosphorylated}
Catalyst: LYN
PMID: 9020138

232. Phosphorylation
PLCG1 -> PLCG1 {phosphorylated}
Catalyst: SYK
PMID: 9697839

233. Phosphorylation
PLCG1 -> PLCG1 {O4'-phospho-L-tyrosine at 783} [cytoplasm]
Catalyst: ITK
PMID: 15184383

234. Phosphorylation
PTK2 -> PTK2 {phosphorylated}

235. Phosphorylation
PLCG2 -> PLCG2 {phosphorylated}
Catalyst: SYK
PMID: 12470302, 12771181

236. Phosphorylation
CARD11 -> CARD11 {O-phospho-L-serine at 562, O-phospho-L-serine at 655, O-phospho-L-serine at 644} [cytoplasm]
Catalyst: PRKCQ
PMID: 16356855

237. Phosphorylation
AKT1 -> AKT1 {phosphorylated} [cytoplasm]

238. Phosphorylation
LIME1 -> LIME1 {phosphorylated} [cytoplasm]
Catalyst: LYN
PMID: 16249387

239. Phosphorylation
SYK -> SYK {phosphorylated}
Catalyst: FYN
PMID: 7513017

240. Phosphorylation
RASGRP3 -> RASGRP3 {phosphorylated} [cytoplasm]
Catalyst: PRKCQ
PMID: 12730099

241. Phosphorylation
CBLB -> CBLB {phosphorylated} [cytoplasm]

242. Phosphorylation
RASGRP3 -> RASGRP3 {phosphorylated} [cytoplasm]
Catalyst: PRKCB
PMID: 12730099

243. Phosphorylation
AKT1 -> AKT1 {O-phospho-L-serine at 473} [cytoplasm]
Catalyst: PDPK1
PMID: 10438924

244. Phosphorylation
PRKCD -> PRKCD {phosphorylated} [cytoplasm]

245. Phosphorylation
ZAP70 -> ZAP70 {phosphorylated} [cytoplasm]

246. Phosphorylation
FOXO3 -> FOXO3 {O-phospho-L-threonine at 32} [cytoplasm]

247. Phosphorylation
NFKBIA -> NFKBIA {O-phospho-L-serine at 32, O-phospho-L-serine at 36} [cytoplasm]
Catalyst: CHUK
PMID: 11042193

248. Phosphorylation
BLNK -> BLNK {O4'-phospho-L-tyrosine at 96, O4'-phospho-L-tyrosine at 72, O4'-phospho-L-tyrosine at 84} [cytoplasm]
Catalyst: SYK
PMID: 9697839

249. Phosphorylation
MAP2K2 -> MAP2K2 {phosphorylated} [cytoplasm]

250. Phosphorylation
GAB1 -> GAB1 {phosphorylated} [cytoplasm]

251. Phosphorylation
CHUK -> CHUK {phosphorylated} [cytoplasm]

252. Phosphorylation
ELK1 -> ELK1 {phosphorylated} [cytoplasm]
Catalyst: MAPK1
PMID: 9763608

253. Phosphorylation
CHUK -> CHUK {phosphorylated} [cytoplasm]
Catalyst: PRKCB
PMID: 12070292

254. Phosphorylation
MAPK1 -> MAPK1 {phosphorylated} [cytoplasm]

255. Phosphorylation
RASA1 -> RASA1 {phosphorylated}
Catalyst: SYK
PMID: 9218456

256. Phosphorylation
CD19 -> CD19 {phosphorylated} [plasma membrane]

257. Phosphorylation
CD79A -> CD79A {phosphorylated} [cytoplasm]
Catalyst: LYN
PMID: 10748115, 12453414

258. Phosphorylation
PIK3R2 -> PIK3R2 {phosphorylated} [cytoplasm]

259. Phosphorylation
PLCG2 -> PLCG2 {O4'-phospho-L-tyrosine at 1217} [cytoplasm]

260. Phosphorylation
DBNL -> DBNL {phosphorylated} [cytoplasm]

261. Phosphorylation
PTK2 -> PTK2 {phosphorylated}
Catalyst: PTK2
PMID: 11389892

262. Phosphorylation
LCP2 -> LCP2 {phosphorylated} [cytoplasm]
Catalyst: PTPN6
PMID: 15668918

263. Phosphorylation
CD79A -> CD79A {phosphorylated} [plasma membrane]

264. Phosphorylation
BRDG1 (STAP1) -> BRDG1 (STAP1) {phosphorylated} [cytoplasm]
Catalyst: PTK2B
PMID: 10518561

265. Phosphorylation
NEDD9 -> NEDD9 {phosphorylated}

266. Phosphorylation
CBL -> CBL {phosphorylated}
Catalyst: SYK
PMID: 10551821

267. Phosphorylation
HCLS1 -> HCLS1 {phosphorylated}
Catalyst: LYN
PMID: 9104825, 7682714

268. Phosphorylation
Lck -> Lck {phosphorylated}

269. Phosphorylation
AKT1 -> AKT1 {O-phospho-L-serine at 473} [cytoplasm]
Catalyst: PDPK2 (PDPK2P)
PMID: 10438924

270. Phosphorylation
FYN -> FYN {phosphorylated}

271. Phosphorylation
CD79A -> CD79A {phosphorylated}
Catalyst: SYK
PMID: 20940318, 12453414

272. Phosphorylation
NFKBIA -> NFKBIA {O-phospho-L-serine at 32, O-phospho-L-serine at 36} [cytoplasm]
Catalyst: IKBKB
PMID: 11042193

273. Phosphorylation
PIK3CG -> PIK3CG {phosphorylated} [plasma membrane]

274. Phosphorylation
RB1 -> RB1 {O-phospho-L-serine at 811, O-phospho-L-serine at 807} [Nucleus]
Catalyst: CDK4
PMID: 14627988

275. Phosphorylation
MAPK1 -> MAPK1 {phosphorylated} [cytoplasm]

276. Phosphorylation
GTF2I -> GTF2I {phosphorylated}
Catalyst: BTK
PMID: 11373296, 9012831

277. Phosphorylation
PLCG1 -> PLCG1 {phosphorylated} [cytoplasm]
Catalyst: PRKD1
PMID: 8885868

278. Phosphorylation
PTPN18 -> PTPN18 {O4'-phospho-L-tyrosine at 303, O4'-phospho-L-tyrosine at 281, O4'-phospho-L-tyrosine at 354}
Catalyst: TEC
PMID: 14679216

279. Phosphorylation
DOK1 -> DOK1 {phosphorylated} [cytoplasm]
Catalyst: TEC
PMID: 10823839

280. Ubiquitination
LYN -> LYN {ubiquitinated lysine} [cytoplasm]
Catalyst: CBL
PMID: 15304502

281. Phosphorylation
CBL -> CBL {O4'-phospho-L-tyrosine at 774, O4'-phospho-L-tyrosine at 700} [cytoplasm]

282. Phosphorylation
STAP1 -> STAP1 {phosphorylated} [cytoplasm]
Catalyst: TEC
PMID: 10518561

283. Phosphorylation
PLCG2 -> PLCG2 {O4'-phospho-L-tyrosine at 759, O4'-phospho-L-tyrosine at 753} [cytoplasm]
Catalyst: BTK
PMID: 15509800, 15184383

284. Phosphorylation
RAF1 -> RAF1 {phosphorylated} [cytoplasm]

285. Phosphorylation
MAP4K1 -> MAP4K1 {O4'-phospho-L-tyrosine at 379} [cytoplasm]

286. Phosphorylation
FOXO1 -> FOXO1 {O-phospho-L-threonine at 24} [cytoplasm]
Catalyst: AKT1
PMID: 12904304

287. Phosphorylation
BRAF -> BRAF {phosphorylated} [cytoplasm]
Catalyst: MAPK1
PMID: 14654779

288. Phosphorylation
PLCG1 -> PLCG1 {phosphorylated}
Catalyst: TEC
PMID: 10823839

289. Phosphorylation
MAPK14 -> MAPK14 {phosphorylated} [cytoplasm]

290. Phosphorylation
BTK -> BTK {O4'-phospho-L-tyrosine at 551}
Catalyst: BTK
PMID: 11598012, 8629002

291. Phosphorylation
BLNK -> BLNK {phosphorylated} [cytoplasm]

292. Phosphorylation
SYK -> SYK {phosphorylated} [cytoplasm]
Catalyst: LYN
PMID: 7513017, 9820500

293. Protein cleavage
CASP3 -> CASP3 [cytoplasm]

294. Phosphorylation
GAB2 -> GAB2 {phosphorylated} [cytoplasm]
Catalyst: LYN
PMID: 18950707

295. Phosphorylation
TEC -> TEC {phosphorylated} [cytoplasm]
Catalyst: TEC
PMID: 9446655

296. Phosphorylation
BANK1 -> BANK1 {phosphorylated}
Catalyst: LYN
PMID: 11782428

297. Phosphorylation
CD22 -> CD22 {phosphorylated} [cytoplasm]
Catalyst: LYN
PMID: 9586639

298. Phosphorylation
IKBKB -> IKBKB {phosphorylated} [cytoplasm]
Catalyst: PRKCB
PMID: 12070292

299. Phosphorylation
LCP2 -> LCP2 {phosphorylated} [cytoplasm]

300. Phosphorylation
DAPP1 -> DAPP1 {phosphorylated} [cytoplasm]

301. Phosphorylation
WAS -> WAS {phosphorylated} [cytoplasm]

302. Phosphorylation
PLCG2 -> PLCG2 {O4'-phospho-L-tyrosine at 759, O4'-phospho-L-tyrosine at 753} [cytoplasm]
Catalyst: ITK
PMID: 15184383

303. Phosphorylation
SH3BP2 -> SH3BP2 {phosphorylated}
Catalyst: SYK
PMID: 18336269

304. Phosphorylation
SYK -> SYK {phosphorylated}
Catalyst: SYK
PMID: 7538118, 7500027, 20940318, 18006696, 9820500

305. Phosphorylation
HDAC7A -> HDAC7A {phosphorylated}

306. Phosphorylation
CD79B -> CD79B {phosphorylated}
Catalyst: SYK
PMID: 12453414

307. Phosphorylation
BCL6 -> BCL6 {O-phospho-L-serine at 333, O-phospho-L-serine at 343}
Catalyst: MAPK1
PMID: 9649500

308. Phosphorylation
IKBKB -> IKBKB {phosphorylated} [cytoplasm]
Catalyst: MAP3K7
PMID: 16301747

309. Phosphorylation
HNRPK (HNRNPK) -> HNRPK (HNRNPK) {phosphorylated}

310. Phosphorylation
BLK -> BLK {phosphorylated}

311. Phosphorylation
CD79B -> CD79B {phosphorylated} [plasma membrane]

312. Phosphorylation
CD79B -> CD79B {O4'-phospho-L-tyrosine at 197, O4'-phospho-L-tyrosine at 207}
Catalyst: LCK
PMID: 8077654

313. Ubiquitination
SYK -> SYK {ubiquitinated lysine}
Catalyst: CBLB
PMID: 12771181

314. Phosphorylation
RPS6 -> RPS6 {phosphorylated}
Catalyst: RPS6KB1
PMID: 10092671

315. Protein cleavage
LYN -> LYN
Catalyst: CASP7
PMID: 12586738

316. Phosphorylation
MAP2K1 -> MAP2K1 {phosphorylated} [cytoplasm]

317. Phosphorylation
PRKD1 -> PRKD1 {phosphorylated} [cytoplasm]
Catalyst: PRKD1
PMID: 8885868

318. Phosphorylation
STAT3 -> STAT3 {phosphorylated} [cytoplasm]

319. Phosphorylation
LAT2 -> LAT2 {phosphorylated} [cytoplasm]

320. Phosphorylation
STAT1 -> STAT1 {phosphorylated} [cytoplasm]

321. Phosphorylation
CD19 -> CD19 {O4'-phospho-L-tyrosine at 402, O4'-phospho-L-tyrosine at 522} [cytoplasm]
Catalyst: LYN
PMID: 10933394

322. Phosphorylation
EIF4EBP1 -> EIF4EBP1 {O-phospho-L-serine at 65} [cytoplasm]

323. Phosphorylation
CBL -> CBL {phosphorylated}

324. Phosphorylation
PLCG1 -> PLCG1 {O4'-phospho-L-tyrosine at 783} [cytoplasm]
Catalyst: BTK
PMID: 15184383

325. Phosphorylation
PIK3AP1 -> PIK3AP1 {phosphorylated} [cytoplasm]
Catalyst: BTK
PMID: 11163197

326. Phosphorylation
CREB1 -> CREB1 {O-phospho-L-serine at 133}
Catalyst: MAPKAPK2
PMID: 10679065

327. Phosphorylation
GSK3A -> GSK3A {phosphorylated} [cytoplasm]
Catalyst: AKT1
PMID: 10385529

328. Phosphorylation
NFKBIA -> NFKBIA {phosphorylated} [cytoplasm]

329. Phosphorylation
RB1 -> RB1 {O-phospho-L-serine at 811, O-phospho-L-serine at 807} [Nucleus]
Catalyst: CDK6
PMID: 14627988

330. Phosphorylation
RPS6 -> RPS6 {phosphorylated} [cytoplasm]

331. Phosphorylation
ATF2 -> ATF2 {phosphorylated} [cytoplasm]
Catalyst: MAPK14
PMID: 9763608

332. Phosphorylation
PLCG2 -> PLCG2 {O4'-phospho-L-tyrosine at 759, O4'-phospho-L-tyrosine at 753} [cytoplasm]
Catalyst: TEC
PMID: 15184383

333. Phosphorylation
MAPK8 -> MAPK8 {phosphorylated} [cytoplasm]

334. Phosphorylation
RB1 -> RB1 {O-phospho-L-threonine at 821} [Nucleus]
Catalyst: CDK2
PMID: 14627988

335. Phosphorylation
PIK3AP1 -> PIK3AP1 {phosphorylated} [cytoplasm]
Catalyst: SYK
PMID: 11163197

336. Phosphorylation
GAB2 -> GAB2 {phosphorylated} [cytoplasm]
Catalyst: SYK
PMID: 18950707

337. Phosphorylation
AKT1 -> AKT1 {O-phospho-L-serine at 473, O-phospho-L-threonine at 308} [cytoplasm]

338. Phosphorylation
BTK -> BTK {phosphorylated} [cytoplasm]

339. Phosphorylation
PTK2B -> PTK2B {O4'-phospho-L-tyrosine at 579, O4'-phospho-L-tyrosine at 402, O4'-phospho-L-tyrosine at 580} [cytoplasm]

340. Phosphorylation
CDK2 -> CDK2 {phosphorylated}
Catalyst: CDK7
PMID: 10477583

341. Phosphorylation
CD79B -> CD79B {phosphorylated}
Catalyst: LYN
PMID: 12453414

342. Phosphorylation
RPS6KA1 -> RPS6KA1 {phosphorylated}
Catalyst: SYK
PMID: 9218456

343. Phosphorylation
SYK -> SYK {O4'-phospho-L-tyrosine at 348, O4'-phospho-L-tyrosine at 352, O4'-phospho-L-tyrosine at 759} [cytoplasm]

344. Phosphorylation
BTK -> BTK {O4'-phospho-L-tyrosine at 551} [cytoplasm]
Catalyst: LYN
PMID: 11598012, 9326643, 8629002

345. Phosphorylation
CD79A -> CD79A {O4'-phospho-L-tyrosine at 188, O4'-phospho-L-tyrosine at 210}
Catalyst: LCK
PMID: 8077654

346. Protein cleavage
LYN -> LYN
Catalyst: CASP9
PMID: 12586738

347. Phosphorylation
HCLS1 -> HCLS1 {phosphorylated}
Catalyst: SYK
PMID: 15166239, 9104825

348. Phosphorylation
PTPN11 -> PTPN11 {phosphorylated} [cytoplasm]

349. Phosphorylation
CARD11 -> CARD11 {O-phospho-L-serine at 562, O-phospho-L-serine at 655, O-phospho-L-serine at 644} [cytoplasm]
Catalyst: PRKCB
PMID: 16356855

350. Phosphorylation
PIK3R1 -> PIK3R1 {phosphorylated} [cytoplasm]

351. Phosphorylation
SYK -> SYK {phosphorylated} [cytoplasm]
Catalyst: PRKD1
PMID: 8885868

352. Phosphorylation
BTK -> BTK {phosphorylated} [cytoplasm]
Catalyst: PRKCB
PMID: 11598012

353. Phosphorylation
VAV1 -> VAV1 {phosphorylated} [cytoplasm]

354. Phosphorylation
SHC1 -> SHC1 {O4'-phospho-L-tyrosine at 427, O4'-phospho-L-tyrosine at 349} [cytoplasm]
Catalyst: SYK
PMID: 9199344, 7896829

355. Phosphorylation
FOXO1 -> FOXO1 {O-phospho-L-threonine at 24} [cytoplasm]

356. Phosphorylation
ATF2 -> ATF2 {O-phospho-L-threonine at 71, O-phospho-L-threonine at 69} [cytoplasm]
Catalyst: MAPK8
PMID: 14993273

357. Phosphorylation
CREB1 -> CREB1 {O-phospho-L-serine at 133} [cytoplasm]
Catalyst: RPS6KA1
PMID: 15138267

358. Phosphorylation
RELA -> RELA {O-phospho-L-serine at 536} [cytoplasm]

359. Phosphorylation
CD72 -> CD72 {phosphorylated} [cytoplasm]
Catalyst: LYN
PMID: 9590210

360. Phosphorylation
ITPR1 -> ITPR1 {phosphorylated} [cytoplasm]
Catalyst: LYN
PMID: 11782428

Genes (162): AKT1, ATF2, ATP2B4, BANK1, BAX, BCAR1, BCL10, BCL2, BCL2L11, BCL6, BLK, BLNK, BRAF, BTK, BTLA, CARD11, CASP3, CASP7, CASP9, CBL, CBLB, CCL3, CCL4, CCNA2, CCND2, CCND3, CCNE1, CD19, CD22, CD5, CD72, CD79A, CD79B, CD81, CDK2, CDK4, CDK6, CDK7, CHST15, CHUK, CMTM3, CR2, CREB1, CRK, CRKL, CSK, CTNNB1, CYCS, DAPP1, DBNL, DNM2, DOK1, DOK3, EIF4EBP1, ELK1, FCGR2B, FOS, FOSB, FOXO1, FOXO3, FYN, GAB1, GAB2, GRB2, GSK3A, GSK3B, GTF2I, HCK, HCLS1, HDAC5, HDAC7, HNRNPK, IFITM1, IGHM, IKBKB, IKBKG, INPP5D, ITK, ITPR1, ITPR2, JUN, JUNB, LAT2, LCK, LCP2, LIME1, LYN, MALT1, MAP2K1, MAP2K2, MAP3K7, MAP4K1, MAPK1, MAPK14, MAPK3, MAPK4, MAPK8, MAPK9, MAPKAPK2, NCK1, NEDD9, NFATC2, NFATC3, NFKB1, NFKBIA, PDPK1, PDPK2P, PIK3AP1, PIK3CD, PIK3CG, PIK3R1, PIK3R2, PIP4K2A, PIP4K2B, PIP4K2C, PIP5K1A, PIP5K1B, PIP5K1C, PLCG1, PLCG2, PLEKHA1, PLEKHA2, PRKCB, PRKCD, PRKCE, PRKCQ, PRKD1, PTK2, PTK2B, PTPN11, PTPN18, PTPN6, PTPRC, RAF1, RAP2A, RAPGEF1, RASA1, RASGRP3, RB1, REL, RELA, RPS6, RPS6KA1, RPS6KB1, RRAS2, SH2B2, SH3BP2, SHC1, SLA2, SOS1, SOS2, STAP1, STAT1, STAT3, SYK, TCL1A, TEC, VASP, VAV1, VAV2, WAS, ZAP70